A mathematical model (Saccharomyces cerevisiae)

Compartments: Cytosol (size 1e-13) GO:0005829; SPB (size 3e-18) GO:0005816

Species
- B: symbol SPB_B; in SPB; initial 8.33e-05. Binding site for Bfa1 in SPB
- T: symbol SPB_T; in SPB; initial 0.000166. Binding site for Tem1 in SPB
- Bfa1: in Cytosol; initial 2.03e-08; UniProt P47113 BFA1
- Bfa1P4: in Cytosol; initial 0; UniProt P47113 BFA1
- Bfa1P5: in Cytosol; initial 0; UniProt P47113 BFA1
- Tem1GTP: in Cytosol; initial 4.91e-08; UniProt P38987 TEM1; CHEBI:15996
- Tem1GDP: in Cytosol; initial 7.99e-09; CHEBI:17552; UniProt P38987 TEM1
- B-Bfa1: symbol B_Bfa1; in SPB; initial 8.33e-05; UniProt P47113 BFA1
- B-Bfa1P4: symbol B_Bfa1P4; in SPB; initial 0; UniProt P47113 BFA1
- B-Bfa1P5: symbol B_Bfa1P5; in SPB; initial 0; UniProt P47113 BFA1
- T-Tem1GTP: symbol T_Tem1GTP; in SPB; initial 0; UniProt P38987 TEM1; CHEBI:15996
- T-Tem1GDP: symbol T_Tem1GDP; in SPB; initial 0; UniProt P38987 TEM1; CHEBI:17552
- B-Bfa1-Tem1GTP: symbol B_Bfa1_Tem1GTP; in SPB; initial 0; CHEBI:15996; UniProt P38987 TEM1; UniProt P47113 BFA1
- B-Bfa1P4-Tem1GTP: symbol B_Bfa1P4_Tem1GTP; in SPB; initial 0; UniProt P38987 TEM1; CHEBI:15996; UniProt P47113 BFA1
- B-Bfa1P5-Tem1GTP: symbol B_Bfa1P5_Tem1GTP; in SPB; initial 0; CHEBI:15996; UniProt P47113 BFA1; UniProt P38987 TEM1
- B-Bfa1-Tem1GDP: symbol B_Bfa1_Tem1GDP; in SPB; initial 0; UniProt P47113 BFA1; UniProt P38987 TEM1; CHEBI:17552
- B-Bfa1P4-Tem1GDP: symbol B_Bfa1P4_Tem1GDP; in SPB; initial 0; CHEBI:17552; UniProt P38987 TEM1; UniProt P47113 BFA1
- B-Bfa1P5-Tem1GDP: symbol B_Bfa1P5_Tem1GDP; in SPB; initial 0; UniProt P47113 BFA1; CHEBI:17552; UniProt P38987 TEM1
- Bfa1-Tem1GTP: symbol Bfa1_Tem1GTP; in Cytosol; initial 0; CHEBI:15996; UniProt P47113 BFA1; UniProt P38987 TEM1
- Bfa1P4-Tem1GTP: symbol Bfa1P4_Tem1GTP; in Cytosol; initial 0; UniProt P47113 BFA1; CHEBI:15996; UniProt P38987 TEM1
- Bfa1P5-Tem1GTP: symbol Bfa1P5_Tem1GTP; in Cytosol; initial 0; UniProt P47113 BFA1; CHEBI:15996; UniProt P38987 TEM1
- Bfa1-Tem1GDP: symbol Bfa1_Tem1GDP; in Cytosol; initial 0; UniProt P38987 TEM1; CHEBI:17552; UniProt P47113 BFA1
- Bfa1P4-Tem1GDP: symbol Bfa1P4_Tem1GDP; in Cytosol; initial 0; UniProt P38987 TEM1; UniProt P47113 BFA1; CHEBI:17552
- Bfa1P5-Tem1GDP: symbol Bfa1P5_Tem1GDP; in Cytosol; initial 0; CHEBI:17552; UniProt P47113 BFA1; UniProt P38987 TEM1
- Active Bfa1 at the SPB: symbol Active_Bfa1_at_the_SPB; in SPB; initial 150.493; fixed; UniProt P47113 BFA1
- Active Bfa1 at the Cytosol: symbol Active_Bfa1_at_the_Cytosol; in Cytosol; initial 1222.49; fixed; UniProt P47113 BFA1
- Active Tem1 at the SPB: symbol Active_Tem1_at_the_SPB; in SPB; initial 0; fixed; UniProt P38987 TEM1
- Active Tem1 in the Cytosol: symbol Active_Tem1_in_the_Cytosol; in Cytosol; initial 2956.87; fixed; UniProt P38987 TEM1
- Inactive Bfa1 at the SPB: symbol Inactive_Bfa1_at_the_SPB; in SPB; initial 0; fixed; UniProt P47113 BFA1
- Inactive Bfa1 in the cytosol: symbol Inactive_Bfa1_in_the_cytosol; in Cytosol; initial 0; fixed; UniProt P47113 BFA1
- Inactive Tem1 at the SPB: symbol Inactive_Tem1_at_the_SPB; in SPB; initial 0; fixed; UniProt P38987 TEM1
- Inactive Tem1 in the cytosol: symbol Inactive_Tem1_in_the_cytosol; in Cytosol; initial 481.169; fixed; UniProt P38987 TEM1
- Total Bfa1 at the SPB: symbol Total_Bfa1_at_the_SPB; in SPB; initial 150.493; fixed; UniProt P47113 BFA1
- Total Bfa1 in the Cytosol: symbol Total_Bfa1_in_the_Cytosol; in Cytosol; initial 1222.49; fixed; UniProt P47113 BFA1
- Total Tem1 at the SPB: symbol Total_Tem1_at_the_SPB; in SPB; initial 0; fixed; UniProt P38987 TEM1
- Total Tem1 in the Cytosol: symbol Total_Tem1_in_the_Cytosol; in Cytosol; initial 3438.04; fixed; UniProt P38987 TEM1

Reactions
1. R1: Rev. SPB-association of Bfa1: B + Bfa1 <=> B-Bfa1
   rate = Function_for_R1__Rev__SPB_association_of_Bfa1(B_Bfa1, Bfa1, SPB_B, c3, koffB, konB)
   GO:0005515
2. R2: Rev. SPB-association of Kin4-phosphorylated Bfa1: Bfa1P4 + B <=> B-Bfa1P4
   rate = Function_for_R2__Rev__SPB_association_of_Kin4_phosphorylated_Bfa1(B_Bfa1P4, Bfa1P4, SPB_B, c3, koffB4, konB4)
   GO:0005488
3. R3: Rev. SPB-association of Cdc5-phosphorylated Bfa1: Bfa1P5 + B <=> B-Bfa1P5
   rate = Function_for_R3__Rev__SPB_association_of_Cdc5_phosphorylated_Bfa1(B_Bfa1P5, Bfa1P5, SPB_B, c3, koffB, konB)
   GO:0005488
4. R4: Rev. SPB-association of Bfa1-Tem1GTP complex: Bfa1-Tem1GTP + B <=> B-Bfa1-Tem1GTP
   rate = Function_for_R4__Rev__SPB_association_of_Bfa1_Tem1GTP_complex(B_Bfa1_Tem1GTP, Bfa1_Tem1GTP, SPB_B, c3, koffB, konB)
   GO:0005515
5. R5: Rev. SPB-association of Kin4-phosphorylated Bfa1-Tem1GTP complex: Bfa1P4-Tem1GTP + B <=> B-Bfa1P4-Tem1GTP
   rate = Function_for_R5__Rev__SPB_association_of_Kin4_phosphorylated_Bfa1_Tem1GTP_complex(B_Bfa1P4_Tem1GTP, Bfa1P4_Tem1GTP, SPB_B, c3, koffB4, konB4)
   GO:0005488
6. R6: Rev. SPB-association of Cdc5-phosphorylated Bfa1-Tem1GTP complex: Bfa1P5-Tem1GTP + B <=> B-Bfa1P5-Tem1GTP
   rate = Function_for_R6__Rev__SPB_association_of_Cdc5_phosphorylated_Bfa1_Tem1GTP_complex(B_Bfa1P5_Tem1GTP, Bfa1P5_Tem1GTP, SPB_B, c3, koffB, konB)
   GO:0005515
7. R7: Rev. SPB-association of Bfa1-Tem1GDP complex: Bfa1-Tem1GDP + B <=> B-Bfa1-Tem1GDP
   rate = Function_for_R7__Rev__SPB_association_of_Bfa1_Tem1GDP_complex(B_Bfa1_Tem1GDP, Bfa1_Tem1GDP, SPB_B, c3, koffB, konB)
   GO:0005515
8. R8: Rev.  SPB-association of Kin4 phosphorylated Bfa1-Tem1GDP complex: Bfa1P4-Tem1GDP + B <=> B-Bfa1P4-Tem1GDP
   rate = Function_for_R8__Rev___SPB_association_of_Kin4_phosphorylated_Bfa1_Tem1GDP_complex(B_Bfa1P4_Tem1GDP, Bfa1P4_Tem1GDP, SPB_B, c3, koffB4, konB4)
   GO:0005515
9. R9: Rev. SPB-association of Cdc5-phosphorylated Bfa1-Tem1GDP complex: Bfa1P5-Tem1GDP + B <=> B-Bfa1P5-Tem1GDP
   rate = Function_for_R9__Rev__SPB_association_of_Cdc5_phosphorylated_Bfa1_Tem1GDP_complex(B_Bfa1P5_Tem1GDP, Bfa1P5_Tem1GDP, SPB_B, c3, koffB, konB)
   GO:0005515
10. R10: Rev. association of Tem1GTP with SPB-bound Bfa1: Tem1GTP + B-Bfa1 <=> B-Bfa1-Tem1GTP
   rate = Function_for_R10__Rev__association_of_Tem1GTP_with_SPB_bound_Bfa1(B_Bfa1, B_Bfa1_Tem1GTP, Tem1GTP, c3, koffBT, konBT)
   GO:0005515
11. R11: Rev. association of Tem1GTP with SPB-bound Kin4-phosphorylated Bfa1: Tem1GTP + B-Bfa1P4 <=> B-Bfa1P4-Tem1GTP
   rate = Function_for_R11__Rev__association_of_Tem1GTP_with_SPB_bound_Kin4_phosphorylated_Bfa1(B_Bfa1P4, B_Bfa1P4_Tem1GTP, Tem1GTP, c3, koffBT, konB4T)
   GO:0005515
12. R12: Rev. association of Tem1GTP with SPB-bound Cdc5-phosphorylated Bfa1: Tem1GTP + B-Bfa1P5 <=> B-Bfa1P5-Tem1GTP
   rate = Function_for_R12__Rev__association_of_Tem1GTP_with_SPB_bound_Cdc5_phosphorylated_Bfa1(B_Bfa1P5, B_Bfa1P5_Tem1GTP, Tem1GTP, c3, koffBT, konB5T)
   GO:0005515
13. R13: Rev. association of Tem1GDP with SPB-bound Bfa1: Tem1GDP + B-Bfa1 <=> B-Bfa1-Tem1GDP
   rate = Function_for_R13__Rev__association_of_Tem1GDP_with_SPB_bound_Bfa1(B_Bfa1, B_Bfa1_Tem1GDP, Tem1GDP, c3, koffBT, konBT)
   GO:0005515
14. R14: Rev. association of Tem1GDP with SPB-bound Kin4-phosphorylated Bfa1: Tem1GDP + B-Bfa1P4 <=> B-Bfa1P4-Tem1GDP
   rate = Function_for_R14__Rev__association_of_Tem1GDP_with_SPB_bound_Kin4_phosphorylated_Bfa1(B_Bfa1P4, B_Bfa1P4_Tem1GDP, Tem1GDP, c3, koffBT, konB4T)
   GO:0005515
15. R15: Rev. association of Tem1GDP with SPB-bound Cdc5-phosphorylated Bfa1: Tem1GDP + B-Bfa1P5 <=> B-Bfa1P5-Tem1GDP
   rate = Function_for_R15__Rev__association_of_Tem1GDP_with_SPB_bound_Cdc5_phosphorylated_Bfa1(B_Bfa1P5, B_Bfa1P5_Tem1GDP, Tem1GDP, c3, koffBT, konB5T)
   GO:0005515
16. R16: Rev. association of Tem1GTP with Bfa1: Bfa1 + Tem1GTP <=> Bfa1-Tem1GTP
   rate = c2 * Function_for_R16__Rev__association_of_Tem1GTP_with_Bfa1(Bfa1, Bfa1_Tem1GTP, Tem1GTP, alpha, koffBT, konBT)
   GO:0005515
17. R17: Rev. association of Tem1GTP with Kin4-phosphorylated Bfa1: Bfa1P4 + Tem1GTP <=> Bfa1P4-Tem1GTP
   rate = c2 * Function_for_R17__Rev__association_of_Tem1GTP_with_Kin4_phosphorylated_Bfa1(Bfa1P4, Bfa1P4_Tem1GTP, Tem1GTP, alpha, koffBT, konB4T)
   GO:0005515
18. R18: Rev. association of Tem1GTP with Cdc5-phosphorylated Bfa1: Bfa1P5 + Tem1GTP <=> Bfa1P5-Tem1GTP
   rate = c2 * Function_for_R18__Rev__association_of_Tem1GTP_with_Cdc5_phosphorylated_Bfa1(Bfa1P5, Bfa1P5_Tem1GTP, Tem1GTP, alpha, koffBT, konB5T)
   GO:0005515
19. R19: Rev. association of Tem1GDP with Bfa1: Bfa1 + Tem1GDP <=> Bfa1-Tem1GDP
   rate = c2 * Function_for_R19__Rev__association_of_Tem1GDP_with_Bfa1(Bfa1, Bfa1_Tem1GDP, Tem1GDP, alpha, koffBT, konBT)
   GO:0005515
20. R20: Rev. association of Tem1GDP with Kin4-phosphorylated Bfa1: Bfa1P4 + Tem1GDP <=> Bfa1P4-Tem1GDP
   rate = c2 * Function_for_R20__Rev__association_of_Tem1GDP_with_Kin4_phosphorylated_Bfa1(Bfa1P4, Bfa1P4_Tem1GDP, Tem1GDP, alpha, koffBT, konB4T)
   GO:0005515
21. R21: Rev. association of Tem1GDP with Cdc5-phosphorylated Bfa1: Bfa1P5 + Tem1GDP <=> Bfa1P5-Tem1GDP
   rate = c2 * Function_for_R21__Rev__association_of_Tem1GDP_with_Cdc5_phosphorylated_Bfa1(Bfa1P5, Bfa1P5_Tem1GDP, Tem1GDP, alpha, koffBT, konB5T)
   GO:0005515
22. R22: Rev. SPB-association of Tem1GTP: Tem1GTP + T <=> T-Tem1GTP
   rate = Function_for_R22__Rev__SPB_association_of_Tem1GTP(SPB_T, T_Tem1GTP, Tem1GTP, c3, koffT, konT)
   GO:0005488
23. R23: Rev. SPB-association of Tem1GDP: Tem1GDP + T <=> T-Tem1GDP
   rate = Function_for_R23__Rev__SPB_association_of_Tem1GDP(SPB_T, T_Tem1GDP, Tem1GDP, c3, koffT, konT)
   GO:0005488
24. R24: Phosphorylation of SPB-bound Bfa1 by Kin4: B-Bfa1 => B-Bfa1P4
   rate = c3 * Function_for_R24__Phosphorylation_of_SPB_bound_Bfa1_by_Kin4(B_Bfa1, kfKin4, u)
   GO:0006468
25. R25: Phosphorylation of SPB-bound Bfa1:Tem1GTP by Kin4: B-Bfa1-Tem1GTP => B-Bfa1P4-Tem1GTP
   rate = c3 * Function_for_R25__Phosphorylation_of_SPB_bound_Bfa1_Tem1GTP_by_Kin4(B_Bfa1_Tem1GTP, kfKin4, u)
   GO:0006468
26. R26: Phosphorylation of SPB-bound Bfa1:Tem1GDP by Kin4: B-Bfa1-Tem1GDP => B-Bfa1P4-Tem1GDP
   rate = c3 * Function_for_R26__Phosphorylation_of_SPB_bound_Bfa1_Tem1GDP_by_Kin4(B_Bfa1_Tem1GDP, kfKin4, u)
   GO:0006468
27. R27: Phosphorylation of SPB-bound Bfa1 by Cdc5: B-Bfa1 => B-Bfa1P5
   rate = c3 * kfCdc5 * B_Bfa1
   GO:0006468
28. R28: Phosphorylation of SPB-bound Bfa1:Tem1GTP by Cdc5: B-Bfa1-Tem1GTP => B-Bfa1P5-Tem1GTP
   rate = c3 * kfCdc5 * B_Bfa1_Tem1GTP
   GO:0006468
29. R29: Phosphorylation of SPB-bound Bfa1:Tem1GDP by Cdc5: B-Bfa1-Tem1GDP => B-Bfa1P5-Tem1GDP
   rate = c3 * kfCdc5 * B_Bfa1_Tem1GDP
   GO:0006468
30. R47: GAP-accelerated GTP-hydrolysis: B-Bfa1P4-Tem1GTP => B-Bfa1P4-Tem1GDP
   rate = c3 * khydB4T * B_Bfa1P4_Tem1GTP
   GO:0003924, NCIT:C16702
31. R46: GAP-accelerated GTP-hydrolysis: B-Bfa1-Tem1GTP => B-Bfa1-Tem1GDP
   rate = c3 * khydBT * B_Bfa1_Tem1GTP
   GO:0003924, NCIT:C16702
32. R48: GTP-hydrolysis with intrinisc GTPase activity: B-Bfa1P5-Tem1GTP => B-Bfa1P5-Tem1GDP
   rate = c3 * khyd * B_Bfa1P5_Tem1GTP
   GO:0003924, NCIT:C16702
33. R30: Phosphorylation of Bfa1 by cytosolic Kin4: Bfa1 => Bfa1P4
   rate = c2 * Function_for_R30__Phosphorylation_of_Bfa1_by_cytosolic_Kin4(Bfa1, kfKin4Cyto, u)
   GO:0006468
34. R33: Dephosphorylation of Bfa1 by a yet unidentified phosphatase counteracting Kin4: Bfa1P4 => Bfa1
   rate = c2 * krKin4 * Bfa1P4
   GO:0006470
35. R36: Dephosphorylation of Cdc5-phosphorylated Bfa1 presumably by PP2A: Bfa1P5 => Bfa1
   rate = c2 * Function_for_R36__Dephosphorylation_of_Cdc5_phosphorylated_Bfa1_presumably_by_PP2A(Bfa1P5, krCdc5, u)
   GO:0006470
36. R40: GDP- for GTP nucleotide exchange: Tem1GDP => Tem1GTP
   rate = c2 * knex * Tem1GDP
   GO:0005085
37. R39: GTP-hydrolysis with intrinisc GTPase activity: Tem1GTP => Tem1GDP
   rate = c2 * khyd * Tem1GTP
   NCIT:C16702
38. R42: GDP- for GTP nucleotide exchange: T-Tem1GDP => T-Tem1GTP
   rate = c3 * knex * T_Tem1GDP
   GO:0005085
39. R41: GTP-hydrolysis with intrinisc GTPase activity: T-Tem1GTP => T-Tem1GDP
   rate = c3 * khyd * T_Tem1GTP
   GO:0003924, NCIT:C16702
40. R44: GAP-accelerated GTP-hydrolysis: Bfa1P4-Tem1GTP => Bfa1P4-Tem1GDP
   rate = c2 * khydB4T * Bfa1P4_Tem1GTP
   NCIT:C16702, GO:0003924
41. R43: GAP-accelerated GTP-hydrolysis: Bfa1-Tem1GTP => Bfa1-Tem1GDP
   rate = c2 * khydBT * Bfa1_Tem1GTP
   GO:0003924, NCIT:C16702
42. R45: GTP-hydrolysis with intrinisc GTPase activity: Bfa1P5-Tem1GTP => Bfa1P5-Tem1GDP
   rate = c2 * khyd * Bfa1P5_Tem1GTP
   NCIT:C16702, GO:0003924
43. R34: Dephosphorylation of Bfa1 by a yet unidentified phosphatase counteracting Kin4: Bfa1P4-Tem1GTP => Bfa1-Tem1GTP
   rate = c2 * krKin4 * Bfa1P4_Tem1GTP
   GO:0006470
44. R37: Dephosphorylation of Cdc5-phosphorylated Bfa1 presumably by PP2A: Bfa1P5-Tem1GTP => Bfa1-Tem1GTP
   rate = c2 * Function_for_R37__Dephosphorylation_of_Cdc5_phosphorylated_Bfa1_presumably_by_PP2A(Bfa1P5_Tem1GTP, krCdc5, u)
   GO:0006470
45. R31: Phosphorylation of Bfa1:Tem1GTP by cytosolic Kin4: Bfa1-Tem1GTP => Bfa1P4-Tem1GTP
   rate = c2 * Function_for_R31__Phosphorylation_of_Bfa1_Tem1GTP_by_cytosolic_Kin4(Bfa1_Tem1GTP, kfKin4Cyto, u)
   GO:0006468
46. R35: Dephosphorylation of Bfa1 by a yet unidentified phosphatase counteracting Kin4: Bfa1P4-Tem1GDP => Bfa1-Tem1GDP
   rate = c2 * krKin4 * Bfa1P4_Tem1GDP
   GO:0006470
47. R38: Dephosphorylation of Cdc5-phosphorylated Bfa1 presumably by PP2A: Bfa1P5-Tem1GDP => Bfa1-Tem1GDP
   rate = c2 * Function_for_R38__Dephosphorylation_of_Cdc5_phosphorylated_Bfa1_presumably_by_PP2A(Bfa1P5_Tem1GDP, krCdc5, u)
   GO:0006470
48. R32: Phosphorylation of Bfa1:Tem1GDP by cytosolic Kin4: Bfa1-Tem1GDP => Bfa1P4-Tem1GDP
   rate = c2 * Function_for_R32__Phosphorylation_of_Bfa1_Tem1GDP_by_cytosolic_Kin4(Bfa1_Tem1GDP, kfKin4Cyto, u)
   GO:0006468

Rules and equations
- Active_Bfa1_at_the_Cytosol = (q * (Bfa1 + Bfa1_Tem1GTP + Bfa1_Tem1GDP) + Bfa1P4 + Bfa1P4_Tem1GTP + Bfa1P4_Tem1GDP) * c2 * avogadro
- Active_Tem1_at_the_SPB = (T_Tem1GTP + B_Bfa1_Tem1GTP + B_Bfa1P4_Tem1GTP + B_Bfa1P5_Tem1GTP) * c3 * avogadro
- Active_Tem1_in_the_Cytosol = (Tem1GTP + Bfa1_Tem1GTP + Bfa1P4_Tem1GTP + Bfa1P5_Tem1GTP) * c2 * avogadro
- Active_Bfa1_at_the_SPB = (q * (B_Bfa1 + B_Bfa1_Tem1GTP + B_Bfa1_Tem1GDP) + B_Bfa1P4 + B_Bfa1P4_Tem1GTP + B_Bfa1P4_Tem1GDP) * c3 * avogadro
- Inactive_Bfa1_at_the_SPB = ((1 - q) * (B_Bfa1 + B_Bfa1_Tem1GTP + B_Bfa1_Tem1GDP) + B_Bfa1P5 + B_Bfa1P5_Tem1GTP + B_Bfa1P5_Tem1GDP) * c3 * avogadro
- Inactive_Bfa1_in_the_cytosol = ((1 - q) * (Bfa1 + Bfa1_Tem1GDP + Bfa1_Tem1GTP) + Bfa1P5 + Bfa1P5_Tem1GTP + Bfa1P5_Tem1GDP) * c2 * avogadro
- Inactive_Tem1_at_the_SPB = (T_Tem1GDP + B_Bfa1_Tem1GDP + B_Bfa1P4_Tem1GDP + B_Bfa1P5_Tem1GDP) * c3 * avogadro
- Inactive_Tem1_in_the_cytosol = (Tem1GDP + Bfa1_Tem1GDP + Bfa1P4_Tem1GDP + Bfa1P5_Tem1GDP) * c2 * avogadro
- Total_Tem1_at_the_SPB = Active_Tem1_at_the_SPB + Inactive_Tem1_at_the_SPB
- Total_Bfa1_in_the_Cytosol = Active_Bfa1_at_the_Cytosol + Inactive_Bfa1_in_the_cytosol
- Total_Bfa1_at_the_SPB = Active_Bfa1_at_the_SPB + Inactive_Bfa1_at_the_SPB
- Total_Tem1_in_the_Cytosol = Active_Tem1_in_the_Cytosol + Inactive_Tem1_in_the_cytosol

Functions
- Function_for_R21__Rev__association_of_Tem1GDP_with_Cdc5_phosphorylated_Bfa1(Bfa1P5, Bfa1P5_Tem1GDP, Tem1GDP, alpha, koffBT, konB5T) = alpha * konB5T * Bfa1P5 * Tem1GDP - koffBT * Bfa1P5_Tem1GDP
- Function_for_R22__Rev__SPB_association_of_Tem1GTP(SPB_T, T_Tem1GTP, Tem1GTP, c3, koffT, konT) = c3 * (konT * SPB_T * Tem1GTP - koffT * T_Tem1GTP)
- Function_for_R23__Rev__SPB_association_of_Tem1GDP(SPB_T, T_Tem1GDP, Tem1GDP, c3, koffT, konT) = c3 * (konT * SPB_T * Tem1GDP - koffT * T_Tem1GDP)
- Function_for_R24__Phosphorylation_of_SPB_bound_Bfa1_by_Kin4(B_Bfa1, kfKin4, u) = u * kfKin4 * B_Bfa1
- Function_for_R25__Phosphorylation_of_SPB_bound_Bfa1_Tem1GTP_by_Kin4(B_Bfa1_Tem1GTP, kfKin4, u) = u * kfKin4 * B_Bfa1_Tem1GTP
- Function_for_R26__Phosphorylation_of_SPB_bound_Bfa1_Tem1GDP_by_Kin4(B_Bfa1_Tem1GDP, kfKin4, u) = u * kfKin4 * B_Bfa1_Tem1GDP
- Function_for_R30__Phosphorylation_of_Bfa1_by_cytosolic_Kin4(Bfa1, kfKin4Cyto, u) = u * kfKin4Cyto * Bfa1
- Function_for_R36__Dephosphorylation_of_Cdc5_phosphorylated_Bfa1_presumably_by_PP2A(Bfa1P5, krCdc5, u) = u * krCdc5 * Bfa1P5
- Function_for_R37__Dephosphorylation_of_Cdc5_phosphorylated_Bfa1_presumably_by_PP2A(Bfa1P5_Tem1GTP, krCdc5, u) = u * krCdc5 * Bfa1P5_Tem1GTP
- Function_for_R31__Phosphorylation_of_Bfa1_Tem1GTP_by_cytosolic_Kin4(Bfa1_Tem1GTP, kfKin4Cyto, u) = u * kfKin4Cyto * Bfa1_Tem1GTP
- Function_for_R38__Dephosphorylation_of_Cdc5_phosphorylated_Bfa1_presumably_by_PP2A(Bfa1P5_Tem1GDP, krCdc5, u) = u * krCdc5 * Bfa1P5_Tem1GDP
- Function_for_R32__Phosphorylation_of_Bfa1_Tem1GDP_by_cytosolic_Kin4(Bfa1_Tem1GDP, kfKin4Cyto, u) = u * kfKin4Cyto * Bfa1_Tem1GDP
- Function_for_R18__Rev__association_of_Tem1GTP_with_Cdc5_phosphorylated_Bfa1(Bfa1P5, Bfa1P5_Tem1GTP, Tem1GTP, alpha, koffBT, konB5T) = alpha * konB5T * Bfa1P5 * Tem1GTP - koffBT * Bfa1P5_Tem1GTP
- Function_for_R19__Rev__association_of_Tem1GDP_with_Bfa1(Bfa1, Bfa1_Tem1GDP, Tem1GDP, alpha, koffBT, konBT) = alpha * konBT * Bfa1 * Tem1GDP - koffBT * Bfa1_Tem1GDP
- Function_for_R20__Rev__association_of_Tem1GDP_with_Kin4_phosphorylated_Bfa1(Bfa1P4, Bfa1P4_Tem1GDP, Tem1GDP, alpha, koffBT, konB4T) = alpha * konB4T * Bfa1P4 * Tem1GDP - koffBT * Bfa1P4_Tem1GDP
- Function_for_R16__Rev__association_of_Tem1GTP_with_Bfa1(Bfa1, Bfa1_Tem1GTP, Tem1GTP, alpha, koffBT, konBT) = alpha * konBT * Bfa1 * Tem1GTP - koffBT * Bfa1_Tem1GTP
- Function_for_R17__Rev__association_of_Tem1GTP_with_Kin4_phosphorylated_Bfa1(Bfa1P4, Bfa1P4_Tem1GTP, Tem1GTP, alpha, koffBT, konB4T) = alpha * konB4T * Bfa1P4 * Tem1GTP - koffBT * Bfa1P4_Tem1GTP
- Function_for_R6__Rev__SPB_association_of_Cdc5_phosphorylated_Bfa1_Tem1GTP_complex(B_Bfa1P5_Tem1GTP, Bfa1P5_Tem1GTP, SPB_B, c3, koffB, konB) = c3 * (konB * SPB_B * Bfa1P5_Tem1GTP - koffB * B_Bfa1P5_Tem1GTP)
- Function_for_R2__Rev__SPB_association_of_Kin4_phosphorylated_Bfa1(B_Bfa1P4, Bfa1P4, SPB_B, c3, koffB4, konB4) = c3 * (konB4 * SPB_B * Bfa1P4 - koffB4 * B_Bfa1P4)
- Function_for_R1__Rev__SPB_association_of_Bfa1(B_Bfa1, Bfa1, SPB_B, c3, koffB, konB) = c3 * (konB * SPB_B * Bfa1 - koffB * B_Bfa1)
- Function_for_R3__Rev__SPB_association_of_Cdc5_phosphorylated_Bfa1(B_Bfa1P5, Bfa1P5, SPB_B, c3, koffB, konB) = c3 * (konB * SPB_B * Bfa1P5 - koffB * B_Bfa1P5)
- Function_for_R4__Rev__SPB_association_of_Bfa1_Tem1GTP_complex(B_Bfa1_Tem1GTP, Bfa1_Tem1GTP, SPB_B, c3, koffB, konB) = c3 * (konB * SPB_B * Bfa1_Tem1GTP - koffB * B_Bfa1_Tem1GTP)
- Function_for_R5__Rev__SPB_association_of_Kin4_phosphorylated_Bfa1_Tem1GTP_complex(B_Bfa1P4_Tem1GTP, Bfa1P4_Tem1GTP, SPB_B, c3, koffB4, konB4) = c3 * (konB4 * Bfa1P4_Tem1GTP * SPB_B - koffB4 * B_Bfa1P4_Tem1GTP)
- Function_for_R7__Rev__SPB_association_of_Bfa1_Tem1GDP_complex(B_Bfa1_Tem1GDP, Bfa1_Tem1GDP, SPB_B, c3, koffB, konB) = c3 * (konB * SPB_B * Bfa1_Tem1GDP - koffB * B_Bfa1_Tem1GDP)
- Function_for_R8__Rev___SPB_association_of_Kin4_phosphorylated_Bfa1_Tem1GDP_complex(B_Bfa1P4_Tem1GDP, Bfa1P4_Tem1GDP, SPB_B, c3, koffB4, konB4) = c3 * (konB4 * SPB_B * Bfa1P4_Tem1GDP - koffB4 * B_Bfa1P4_Tem1GDP)
- Function_for_R9__Rev__SPB_association_of_Cdc5_phosphorylated_Bfa1_Tem1GDP_complex(B_Bfa1P5_Tem1GDP, Bfa1P5_Tem1GDP, SPB_B, c3, koffB, konB) = c3 * (konB * SPB_B * Bfa1P5_Tem1GDP - koffB * B_Bfa1P5_Tem1GDP)
- Function_for_R10__Rev__association_of_Tem1GTP_with_SPB_bound_Bfa1(B_Bfa1, B_Bfa1_Tem1GTP, Tem1GTP, c3, koffBT, konBT) = c3 * (konBT * B_Bfa1 * Tem1GTP - koffBT * B_Bfa1_Tem1GTP)
- Function_for_R11__Rev__association_of_Tem1GTP_with_SPB_bound_Kin4_phosphorylated_Bfa1(B_Bfa1P4, B_Bfa1P4_Tem1GTP, Tem1GTP, c3, koffBT, konB4T) = c3 * (konB4T * B_Bfa1P4 * Tem1GTP - koffBT * B_Bfa1P4_Tem1GTP)
- Function_for_R12__Rev__association_of_Tem1GTP_with_SPB_bound_Cdc5_phosphorylated_Bfa1(B_Bfa1P5, B_Bfa1P5_Tem1GTP, Tem1GTP, c3, koffBT, konB5T) = c3 * (konB5T * B_Bfa1P5 * Tem1GTP - koffBT * B_Bfa1P5_Tem1GTP)
- Function_for_R13__Rev__association_of_Tem1GDP_with_SPB_bound_Bfa1(B_Bfa1, B_Bfa1_Tem1GDP, Tem1GDP, c3, koffBT, konBT) = c3 * (konBT * B_Bfa1 * Tem1GDP - koffBT * B_Bfa1_Tem1GDP)
- Function_for_R14__Rev__association_of_Tem1GDP_with_SPB_bound_Kin4_phosphorylated_Bfa1(B_Bfa1P4, B_Bfa1P4_Tem1GDP, Tem1GDP, c3, koffBT, konB4T) = c3 * (konB4T * B_Bfa1P4 * Tem1GDP - koffBT * B_Bfa1P4_Tem1GDP)
- Function_for_R15__Rev__association_of_Tem1GDP_with_SPB_bound_Cdc5_phosphorylated_Bfa1(B_Bfa1P5, B_Bfa1P5_Tem1GDP, Tem1GDP, c3, koffBT, konB5T) = c3 * (konB5T * B_Bfa1P5 * Tem1GDP - koffBT * B_Bfa1P5_Tem1GDP)

Parameters
konB = 1.25e+06 l/(mol*s); koffB = 0.0012 1/s; konB4 = 20000 l/(mol*s); koffB4 = 0.0365 1/s; konBT = 3.65e+07 l/(mol*s); konB4T = 3.65e+07 l/(mol*s); konB5T = 7e+06 l/(mol*s); koffBT = 0.183 1/s; konT = 1.9e+06 l/(mol*s); koffT = 0.183 1/s; kfKin4 = 1000 1/s; kfKin4Cyto = 0.09 1/s
krKin4 = 0.0251 1/s; kfCdc5 = 1 1/s; krCdc5 = 0.01 1/s; khyd = 0.00224 1/s; knex = 0.0136 1/s; khydBT = 2 1/s; khydB4T = 2 1/s; u = 1 1; alpha = 1 1; q = 1 1; avogadro = 6.02214e+23

Events
- SPOC deactivation upon correct spindle alignment: when time >= 1800, set u = 0

This is Caydasi2012 - Regulation of Tem1 by the GAP complex in spindle position cell cycle checkpoint - Ubiquitous association model (BioModels BIOMD0000000699).

Organism: Saccharomyces cerevisiae
Publication: PMID 22580890, doi:doi:10.1038/msb.2012.15
Annotated as: GO:0051726, GO:0031578, GO:0007052

Caydasi2012 - Regulation of Tem1 by the GAP complex in spindle position cell cycle checkpoint - Ubiquitous association model
This model is described in the article:
A dynamical model of the spindle position checkpoint.
Caydasi AK, Lohel M, Grünert G, Dittrich P, Pereira G, Ibrahim B.
Mol. Syst. Biol. 2012; 8: 582
Abstract:
The orientation of the mitotic spindle with respect to the polarity axis is crucial for the accuracy of asymmetric cell division. In budding yeast, a surveillance mechanism called the spindle position checkpoint (SPOC) prevents exit from mitosis when the mitotic spindle fails to align along the mother-to-daughter polarity axis. SPOC arrest relies upon inhibition of the GTPase Tem1 by the GTPase-activating protein (GAP) complex Bfa1-Bub2. Importantly, reactions signaling mitotic exit take place at yeast centrosomes (named spindle pole bodies, SPBs) and the GAP complex also promotes SPB localization of Tem1. Yet, whether the regulation of Tem1 by Bfa1-Bub2 takes place only at the SPBs remains elusive. Here, we present a quantitative analysis of Bfa1-Bub2 and Tem1 localization at the SPBs. Based on the measured SPB-bound protein levels, we introduce a dynamical model of the SPOC that describes the regulation of Bfa1 and Tem1. Our model suggests that Bfa1 interacts with Tem1 in the cytoplasm as well as at the SPBs to provide efficient Tem1 inhibition.